Curated chemical-gene interactions, Comparative Toxicogenomics Database
Organism: Canis lupus familiaris

Effects on cell and tissue processes:
- the compound inhibits the reaction [Serotonin results in increased vasoconstriction], in Leg, Skin, Blood Vessels (PMID 6627607)
- the compound inhibits the reaction [Serotonin results in increased vasoconstriction], in Carotid Artery, External (PMID 8938651)
- the compound inhibits the reaction [Sumatriptan results in increased vasoconstriction], in Carotid Artery, External (PMID 8938651)

Compound: Methysergide (MeSH D008784)
